Histidine Degradation in Homo sapiens
Subsystem of Bordbar2011_TissueSpecific-Myocyte_MetablicNetwork (BioModels MODEL1111070002), a genome-scale metabolic model of Homo sapiens. It holds 3 reactions and 4 genes.

1. glutamate formimidoyltransferase
   5-Formiminotetrahydrofolate + L-Glutamate <=> N-Formimidoyl-L-glutamate + 5,6,7,8-Tetrahydrofolate  (cytoplasm)
   Genes: NM_206965.1 or NM_006657.2

2. urocanase, EC 4.2.1.49
   H2O + Urocanate => 4-Imidazolone-5-propanoate  (cytoplasm)
   Genes: NM_144639.1

3. imidazolonepropionase, EC 3.5.2, 3.5.2.7
   4-Imidazolone-5-propanoate + H2O => N-Formimidoyl-L-glutamate  (cytoplasm)
   Genes: NM_152435.1